Curated chemical-gene interactions, Comparative Toxicogenomics Database (part 36 of 37)
Organism: Homo sapiens

- [Hydralazine co-treated with the compound] results in increased expression of SHANK2 mRNA (PMID 17183730)
- [Hydralazine co-treated with the compound] results in increased expression of SHISA2 mRNA (PMID 17183730)
- [Hydralazine co-treated with the compound] results in increased expression of SHOC1 mRNA (PMID 17183730)
- [Hydralazine co-treated with the compound] results in decreased expression of SHOX2 mRNA (PMID 17183730)
- [Hydralazine co-treated with the compound] results in increased expression of SIDT2 mRNA (PMID 17183730)
- [Hydralazine co-treated with the compound] results in increased expression of SIPA1L1 mRNA (PMID 17183730)
- SIX1 protein results in increased susceptibility to the compound (PMID 19101580)
- [Hydralazine co-treated with the compound] results in decreased expression of SKI mRNA (PMID 17183730)
- [Hydralazine co-treated with the compound] results in increased expression of SLC12A3 mRNA (PMID 17183730)
- [Hydralazine co-treated with the compound] results in increased expression of SLC16A2 mRNA (PMID 17183730)
- [Hydralazine co-treated with the compound] results in increased expression of SLC17A9 mRNA (PMID 17183730)
- [Hydralazine co-treated with the compound] results in increased expression of SLC19A2 mRNA (PMID 17183730)
- the compound inhibits the reaction [manganese chloride results in decreased expression of SLC1A2 mRNA] (PMID 29778792)
- the compound inhibits the reaction [manganese chloride results in decreased expression of SLC1A2 protein] (PMID 29778792)
- the compound inhibits the reaction [manganese chloride results in decreased expression of SLC1A3 mRNA] (PMID 29778792)
- the compound inhibits the reaction [manganese chloride results in decreased expression of SLC1A3 protein] (PMID 29778792)
- the compound promotes the reaction [Colforsin results in decreased expression of SLC1A5 protein] (PMID 37385477)
- [Hydralazine co-treated with the compound] results in increased expression of SLC22A16 mRNA (PMID 17183730)
- [Hydralazine co-treated with the compound] results in increased expression of SLC22A17 mRNA (PMID 17183730)
- [Hydralazine co-treated with the compound] results in increased expression of SLC23A3 mRNA (PMID 17183730)
- [Hydralazine co-treated with the compound] results in increased expression of SLC25A13 mRNA (PMID 17183730)
- [Hydralazine co-treated with the compound] results in increased expression of SLC25A5 mRNA (PMID 17183730)
- cobaltous chloride inhibits the reaction [the compound inhibits the reaction [Colforsin results in increased expression of SLC2A1 protein]] (PMID 38296531)
- the compound inhibits the reaction [Colforsin results in increased expression of SLC2A1 protein] (PMID 38296531)
- the compound inhibits the reaction [SLC2A1 protein results in increased transport of Glucose] (PMID 18455367)
- [Hydralazine co-treated with the compound] results in increased expression of SLC2A9 mRNA (PMID 17183730)
- [Hydralazine co-treated with the compound] results in increased expression of SLC30A2 mRNA (PMID 17183730)
- [Hydralazine co-treated with the compound] results in increased expression of SLC35C1 mRNA (PMID 17183730)
- [Hydralazine co-treated with the compound] results in increased expression of SLC3A2 mRNA (PMID 17183730)
- ferrostatin-1 affects the reaction [the compound results in decreased expression of SLC40A1 protein] (PMID 39147356)
- [Hydralazine co-treated with the compound] results in increased expression of SLC61A1 mRNA (PMID 17183730)
- [Hydralazine co-treated with the compound] results in increased expression of SLC6A13 mRNA (PMID 17183730)
- [Hydralazine co-treated with the compound] results in increased expression of SLC6A2 mRNA (PMID 17183730)
- [Hydralazine co-treated with the compound] results in increased expression of SLC8B1 mRNA (PMID 17183730)
- [Hydralazine co-treated with the compound] results in increased expression of SLIRP mRNA (PMID 17183730)
- [Hydralazine co-treated with the compound] results in increased expression of SMARCC1 mRNA (PMID 17183730)
- [Hydralazine co-treated with the compound] results in increased expression of SMO mRNA (PMID 17183730)
- [Hydralazine co-treated with the compound] results in increased expression of SMURF2 mRNA (PMID 17183730)
- [Hydralazine co-treated with the compound] results in increased expression of SNAI3 mRNA (PMID 17183730)
- [Hydralazine co-treated with the compound] results in increased expression of SNF8 mRNA (PMID 17183730)
- [Hydralazine co-treated with the compound] results in increased expression of SNRNP70 mRNA (PMID 17183730)
- [Hydralazine co-treated with the compound] results in increased expression of SNRPB mRNA (PMID 17183730)
- [Hydralazine co-treated with the compound] results in increased expression of SNRPB2 mRNA (PMID 17183730)
- [Hydralazine co-treated with the compound] results in increased expression of SNRPD2 mRNA (PMID 17183730)
- [Hydralazine co-treated with the compound] results in increased expression of SNRPG mRNA (PMID 17183730)
- [Hydralazine co-treated with the compound] results in increased expression of SNU13 mRNA (PMID 17183730)
- [Hydralazine co-treated with the compound] results in increased expression of SOX1 mRNA (PMID 17183730)
- [Hydralazine co-treated with the compound] results in increased expression of SOX9 mRNA (PMID 17183730)
- the compound promotes the reaction [SP1 protein binds to XPC promoter] (PMID 21507255)
- [Hydralazine co-treated with the compound] results in increased expression of SPDEF mRNA (PMID 17183730)
- [Hydralazine co-treated with the compound] results in increased expression of SPINT1 mRNA (PMID 17183730)
- [Hydralazine co-treated with the compound] results in decreased expression of SPRR1A mRNA (PMID 17183730)
- [Hydralazine co-treated with the compound] results in decreased expression of SPRR1B mRNA (PMID 17183730)
- [Hydralazine co-treated with the compound] results in increased expression of SPSB2 mRNA (PMID 17183730)
- [Hydralazine co-treated with the compound] results in increased expression of SRP72 mRNA (PMID 17183730)
- [Hydralazine co-treated with the compound] results in increased expression of SRP9 mRNA (PMID 17183730)
- [Hydralazine co-treated with the compound] results in increased expression of SRPK3 mRNA (PMID 17183730)
- [Hydralazine co-treated with the compound] results in increased expression of SRXN1 mRNA (PMID 17183730)
- [Hydralazine co-treated with the compound] results in increased expression of SSBP4 mRNA (PMID 17183730)
- [Hydralazine co-treated with the compound] results in increased expression of SSPN mRNA (PMID 17183730)
- [Hydralazine co-treated with the compound] results in increased expression of SSR1 mRNA (PMID 17183730)
- [Hydralazine co-treated with the compound] results in increased expression of ST8SIA2 mRNA (PMID 17183730)
- [Hydralazine co-treated with the compound] results in increased expression of STAB2 mRNA (PMID 17183730)
- [Hydralazine co-treated with the compound] results in increased expression of STAG1 mRNA (PMID 17183730)
- the compound inhibits the reaction [Colforsin results in increased expression of STAR mRNA] (PMID 20726872)
- [Hydralazine co-treated with the compound] results in decreased expression of STEAP2 mRNA (PMID 17183730)
- [Hydralazine co-treated with the compound] results in increased expression of STK38 mRNA (PMID 17183730)
- [Hydralazine co-treated with the compound] results in increased expression of STX11 mRNA (PMID 17183730)
- [Hydralazine co-treated with the compound] results in increased expression of STX5 mRNA (PMID 17183730)
- [Hydralazine co-treated with the compound] results in increased expression of STYX mRNA (PMID 17183730)
- [Hydralazine co-treated with the compound] results in increased expression of SUFU mRNA (PMID 17183730)
- [Hydralazine co-treated with the compound] results in increased expression of SUMO3 mRNA (PMID 17183730)
- [Hydralazine co-treated with the compound] results in increased expression of SYP mRNA (PMID 17183730)
- [Hydralazine co-treated with the compound] results in increased expression of SYT6 mRNA (PMID 17183730)
- [Hydralazine co-treated with the compound] results in increased expression of TACC2 mRNA (PMID 17183730)
- [Hydralazine co-treated with the compound] results in increased expression of TAF12 mRNA (PMID 17183730)
- [Hydralazine co-treated with the compound] results in increased expression of TAFA1 mRNA (PMID 17183730)
- [Hydralazine co-treated with the compound] results in increased expression of TALDO1 mRNA (PMID 17183730)
- [Hydralazine co-treated with the compound] results in increased expression of TAS2R5 mRNA (PMID 17183730)
- [Hydralazine co-treated with the compound] results in increased expression of TBC1D1 mRNA (PMID 17183730)
- [Hydralazine co-treated with the compound] results in increased expression of TBCD mRNA (PMID 17183730)
- [Hydralazine co-treated with the compound] results in increased expression of TBRG1 mRNA (PMID 17183730)
- [Hydralazine co-treated with the compound] results in increased expression of TBX18 mRNA (PMID 17183730)
- [Hydralazine co-treated with the compound] results in increased expression of TCERG1 mRNA (PMID 17183730)
- [Hydralazine co-treated with the compound] results in increased expression of TCF12 mRNA (PMID 17183730)
- [Hydralazine co-treated with the compound] results in increased expression of TEC mRNA (PMID 17183730)
- [Hydralazine co-treated with the compound] results in increased expression of TENT5A mRNA (PMID 17183730)
- [Hydralazine co-treated with the compound] results in increased expression of TFCP2 mRNA (PMID 17183730)
- [Hydralazine co-treated with the compound] results in increased expression of TFDP1 mRNA (PMID 17183730)
- the compound promotes the reaction [Estradiol results in increased expression of TFF1 mRNA] (PMID 19772891)
- [Hydralazine co-treated with the compound] results in increased expression of TFF2 mRNA (PMID 17183730)
- ferrostatin-1 affects the reaction [the compound results in increased expression of TFRC protein] (PMID 39147356)
- [Hydralazine co-treated with the compound] results in increased expression of TGIF2 mRNA (PMID 17183730)
- [Hydralazine co-treated with the compound] results in increased expression of THEM6 mRNA (PMID 17183730)
- [Hydralazine co-treated with the compound] results in increased expression of THRAP3 mRNA (PMID 17183730)
- [Hydralazine co-treated with the compound] results in increased expression of THY1 mRNA (PMID 17183730)
- [Hydralazine co-treated with the compound] results in increased expression of TIMM13 mRNA (PMID 17183730)
- [Hydralazine co-treated with the compound] results in increased expression of TIMM50 mRNA (PMID 17183730)
- [Hydralazine co-treated with the compound] results in increased expression of TIMM8B mRNA (PMID 17183730)
- [Hydralazine co-treated with the compound] results in increased expression of TIMP2 mRNA (PMID 17183730)
- [Hydralazine co-treated with the compound] results in increased expression of TIPRL mRNA (PMID 17183730)
- [Hydralazine co-treated with the compound] results in increased expression of TLE5 mRNA (PMID 17183730)
- [Hydralazine co-treated with the compound] results in increased expression of TM7SF3 mRNA (PMID 17183730)
- [Hydralazine co-treated with the compound] results in increased expression of TMA7 mRNA (PMID 17183730)
- [Hydralazine co-treated with the compound] results in increased expression of TMCO1 mRNA (PMID 17183730)
- [Hydralazine co-treated with the compound] results in increased expression of TMED3 mRNA (PMID 17183730)
- [Hydralazine co-treated with the compound] results in increased expression of TMEM248 mRNA (PMID 17183730)
- [Hydralazine co-treated with the compound] results in increased expression of TMEM260 mRNA (PMID 17183730)
- [Hydralazine co-treated with the compound] results in increased expression of TMEM80 mRNA (PMID 17183730)
- [Hydralazine co-treated with the compound] results in increased expression of TMEM9 mRNA (PMID 17183730)
- [Hydralazine co-treated with the compound] results in increased expression of TMSB10 mRNA (PMID 17183730)
- the compound inhibits the reaction [lipopolysaccharide, Escherichia coli O111 B4 results in increased expression of TNF protein] (PMID 10700573)
- [Hydralazine co-treated with the compound] results in increased expression of TNFAIP8 mRNA (PMID 17183730)
- benzyloxycarbonyl-isoleucyl-glutamyl-threonyl-aspartic acid fluoromethyl ketone inhibits the reaction [[the compound co-treated with Decitabine] results in increased susceptibility to TNFSF10 protein] (PMID 21771726)
- benzyloxycarbonyl-leucyl-glutamyl-histidyl-aspartic acid fluoromethyl ketone inhibits the reaction [[the compound co-treated with Decitabine] results in increased susceptibility to TNFSF10 protein] (PMID 21771726)
- [the compound co-treated with Decitabine] results in increased susceptibility to TNFSF10 protein (PMID 21771726)
- [Hydralazine co-treated with the compound] results in increased expression of TOMM20 mRNA (PMID 17183730)
- [Hydralazine co-treated with the compound] results in increased expression of TOMM7 mRNA (PMID 17183730)
- [Hydralazine co-treated with the compound] results in decreased expression of TOPBP1 mRNA (PMID 17183730)
- [Hydralazine co-treated with the compound] results in increased expression of TP53 mRNA (PMID 17183730)
- [Hydralazine co-treated with the compound] results in increased expression of TPI1 mRNA (PMID 17183730)
- [Hydralazine co-treated with the compound] results in increased expression of TPM2 mRNA (PMID 17183730)
- [Hydralazine co-treated with the compound] results in increased expression of TPSAB1 mRNA (PMID 17183730)
- [Hydralazine co-treated with the compound] results in increased expression of TPTE2 mRNA (PMID 17183730)
- Hydroxyurea promotes the reaction [the compound results in increased expression of TRADD protein] (PMID 17653085)
- [Hydralazine co-treated with the compound] results in increased expression of TRAF2 mRNA (PMID 17183730)
- [Hydralazine co-treated with the compound] results in increased expression of TRAPPC4 mRNA (PMID 17183730)
- [Hydralazine co-treated with the compound] results in increased expression of TRAPPC6A mRNA (PMID 17183730)
- [Hydralazine co-treated with the compound] results in increased expression of TRIB2 mRNA (PMID 17183730)
- [Hydralazine co-treated with the compound] results in increased expression of TRIM46 mRNA (PMID 17183730)
- [Hydralazine co-treated with the compound] results in decreased expression of TRIM61 mRNA (PMID 17183730)
- [Hydralazine co-treated with the compound] results in increased expression of TRIP10 mRNA (PMID 17183730)
- [Hydralazine co-treated with the compound] results in increased expression of TRIP6 mRNA (PMID 17183730)
- [Hydralazine co-treated with the compound] results in increased expression of TRPT1 mRNA (PMID 17183730)
- [Hydralazine co-treated with the compound] results in increased expression of TSEN54 mRNA (PMID 17183730)
- [Hydralazine co-treated with the compound] results in increased expression of TSPAN10 mRNA (PMID 17183730)
- [Hydralazine co-treated with the compound] results in increased expression of TSPAN18 mRNA (PMID 17183730)
- [Hydralazine co-treated with the compound] results in increased expression of TSPO mRNA (PMID 17183730)
- [Hydralazine co-treated with the compound] results in increased expression of TST mRNA (PMID 17183730)
- [Hydralazine co-treated with the compound] results in increased expression of TUBB6 mRNA (PMID 17183730)
- [5,7-dimethoxycoumarin co-treated with the compound] results in increased activity of TYR protein (PMID 23001511)
- [5,7-dimethoxycoumarin co-treated with the compound] results in increased expression of TYR mRNA (PMID 23001511)
- [Hydralazine co-treated with the compound] results in increased expression of TYW3 mRNA (PMID 17183730)
- [Hydralazine co-treated with the compound] results in increased expression of UBA52 mRNA (PMID 17183730)
- [Hydralazine co-treated with the compound] results in increased expression of UBE2L6 mRNA (PMID 17183730)
- [Hydralazine co-treated with the compound] results in decreased expression of UBOX5 mRNA (PMID 17183730)
- [Hydralazine co-treated with the compound] results in increased expression of UBXD2 mRNA (PMID 17183730)
- [Hydralazine co-treated with the compound] results in increased expression of UBXN11 mRNA (PMID 17183730)
- [Hydralazine co-treated with the compound] results in increased expression of UGGT2 mRNA (PMID 17183730)
- UGT1A6 gene polymorphism affects the glucuronidation of the compound (PMID 15761113)
- UGT1A6 protein results in increased glucuronidation of the compound (PMID 15761113)
- UGT2B7 protein alternative form results in increased glucuronidation of the compound (PMID 8423545)
- UGT2B7 protein results in increased glucuronidation of the compound (PMID 8517101)
- [Hydralazine co-treated with the compound] results in increased expression of ULBP1 mRNA (PMID 17183730)
- [Hydralazine co-treated with the compound] results in increased expression of UNC45A mRNA (PMID 17183730)
- [Hydralazine co-treated with the compound] results in increased expression of UQCC2 mRNA (PMID 17183730)
- [Hydralazine co-treated with the compound] results in increased expression of UQCRB mRNA (PMID 17183730)
- [Hydralazine co-treated with the compound] results in increased expression of UQCRQ mRNA (PMID 17183730)
- [Hydralazine co-treated with the compound] results in increased expression of USF3 mRNA (PMID 17183730)
- [Hydralazine co-treated with the compound] results in increased expression of USP33 mRNA (PMID 17183730)
- [Hydralazine co-treated with the compound] results in increased expression of USP40 mRNA (PMID 17183730)
- [Hydralazine co-treated with the compound] results in increased expression of USP49 mRNA (PMID 17183730)
- [Hydralazine co-treated with the compound] results in increased expression of VEGFB mRNA (PMID 17183730)
- [Hydralazine co-treated with the compound] results in increased expression of WBP2NL mRNA (PMID 17183730)
- [Hydralazine co-treated with the compound] results in increased expression of WBP4 mRNA (PMID 17183730)
- [Hydralazine co-treated with the compound] results in increased expression of WDR46 mRNA (PMID 17183730)
- [Hydralazine co-treated with the compound] results in increased expression of WNT1 mRNA (PMID 17183730)
- [Hydralazine co-treated with the compound] results in increased expression of XYLB mRNA (PMID 17183730)
- [Hydralazine co-treated with the compound] results in increased expression of YTHDF1 mRNA (PMID 17183730)
- [Hydralazine co-treated with the compound] results in increased expression of YWHAQ mRNA (PMID 17183730)
- [Hydralazine co-treated with the compound] results in increased expression of ZC3H3 mRNA (PMID 17183730)
- [Hydralazine co-treated with the compound] results in increased expression of ZDHHC17 mRNA (PMID 17183730)
- [Hydralazine co-treated with the compound] results in increased expression of ZDHHC7 mRNA (PMID 17183730)
- [Hydralazine co-treated with the compound] results in increased expression of ZFAND2B mRNA (PMID 17183730)
- [Hydralazine co-treated with the compound] results in increased expression of ZFP62 mRNA (PMID 17183730)
- [Hydralazine co-treated with the compound] results in increased expression of ZFR mRNA (PMID 17183730)
- [Hydralazine co-treated with the compound] results in increased expression of ZMPSTE24 mRNA (PMID 17183730)
- [Hydralazine co-treated with the compound] results in decreased expression of ZNF18 mRNA (PMID 17183730)
- [Hydralazine co-treated with the compound] results in increased expression of ZNF211 mRNA (PMID 17183730)
- [Hydralazine co-treated with the compound] results in increased expression of ZNF227 mRNA (PMID 17183730)
- [Hydralazine co-treated with the compound] results in increased expression of ZNF354C mRNA (PMID 17183730)
- [Hydralazine co-treated with the compound] results in increased expression of ZNF398 mRNA (PMID 17183730)
- [Hydralazine co-treated with the compound] results in increased expression of ZNF439 mRNA (PMID 17183730)
- [Hydralazine co-treated with the compound] results in increased expression of ZNF441 mRNA (PMID 17183730)
- [Hydralazine co-treated with the compound] results in increased expression of ZNF45 mRNA (PMID 17183730)
- [Hydralazine co-treated with the compound] results in increased expression of ZNF493 mRNA (PMID 17183730)
- [Hydralazine co-treated with the compound] results in increased expression of ZNF519 mRNA (PMID 17183730)
- [Hydralazine co-treated with the compound] results in increased expression of ZNF540 mRNA (PMID 17183730)
- [Hydralazine co-treated with the compound] results in increased expression of ZNF556 mRNA (PMID 17183730)
- [Hydralazine co-treated with the compound] results in increased expression of ZNF592 mRNA (PMID 17183730)
- [Hydralazine co-treated with the compound] results in increased expression of ZNF621 mRNA (PMID 17183730)
- [Hydralazine co-treated with the compound] results in increased expression of ZNF622 mRNA (PMID 17183730)
- [Hydralazine co-treated with the compound] results in increased expression of ZNF701 mRNA (PMID 17183730)
- [Hydralazine co-treated with the compound] results in increased expression of ZNF768 mRNA (PMID 17183730)

Effects on cell and tissue processes:
- the compound results in decreased aerobic respiration, in Hep G2 Cells, Mitochondria (PMID 25745980)
- the compound results in increased apoptotic chromosome condensation, in MCF-7 Cells, Cell Nucleus (PMID 29225137)
- the compound results in increased apoptotic DNA fragmentation, in Ovary, Cell Line, Tumor (PMID 22814014)
- Acetylcysteine inhibits the reaction [[Pemetrexed co-treated with Cisplatin] promotes the reaction [the compound results in increased apoptotic process]], in Epithelium, Cell Line, Tumor (PMID 19351772)
- Acetylcysteine inhibits the reaction [the compound promotes the reaction [Cladribine results in increased apoptotic process]], in B-Lymphocytes, Tumor Cells, Cultured (PMID 19006566)
- Acetylcysteine inhibits the reaction [the compound promotes the reaction [fludarabine results in increased apoptotic process]], in B-Lymphocytes, Tumor Cells, Cultured (PMID 19006566)
- Acetylcysteine inhibits the reaction [the compound promotes the reaction [[Pemetrexed co-treated with Cisplatin] results in increased apoptotic process]], in Epithelium, Cell Line, Tumor (PMID 19351772)
- Acetylcysteine inhibits the reaction [the compound results in increased apoptotic process], in B-Lymphocytes, Tumor Cells, Cultured (PMID 19006566)
- Arsenic Trioxide promotes the reaction [the compound results in increased apoptotic process], in Blood, Cell Line, Tumor (PMID 25130820)
- benzyloxycarbonyl-isoleucyl-glutamyl-threonyl-aspartic acid fluoromethyl ketone inhibits the reaction [the compound promotes the reaction [Cladribine results in increased apoptotic process]], in B-Lymphocytes, Tumor Cells, Cultured (PMID 19006566)
- benzyloxycarbonyl-isoleucyl-glutamyl-threonyl-aspartic acid fluoromethyl ketone inhibits the reaction [the compound promotes the reaction [fludarabine results in increased apoptotic process]], in B-Lymphocytes, Tumor Cells, Cultured (PMID 19006566)
- benzyloxycarbonyl-isoleucyl-glutamyl-threonyl-aspartic acid fluoromethyl ketone inhibits the reaction [the compound results in increased apoptotic process], in B-Lymphocytes, Tumor Cells, Cultured (PMID 19006566)
- Celecoxib promotes the reaction [the compound results in increased apoptotic process], in Brain, Cell Line, Tumor (PMID 21737646)
- Hydroxyurea promotes the reaction [the compound results in increased apoptotic process], in Skin, Cell Line, Tumor (PMID 17653085)
- [Pemetrexed co-treated with Cisplatin] promotes the reaction [the compound results in increased apoptotic process], in Epithelium, Cell Line, Tumor (PMID 19351772)
- the compound inhibits the reaction [Cyclophosphamide results in increased apoptotic process], in Eye, Cell Line, Tumor (PMID 34658283)
- the compound inhibits the reaction [Oxidopamine results in increased apoptotic process], in Dopaminergic Neurons, Cell Line, Tumor (PMID 32167238)
- the compound promotes the reaction [Arsenic Trioxide results in increased apoptotic process], in Blood, Cell Line, Tumor (PMID 25130820)
- the compound promotes the reaction [Celecoxib results in increased apoptotic process], in Brain, Cell Line, Tumor (PMID 21737646)
- the compound promotes the reaction [Cladribine results in increased apoptotic process], in B-Lymphocytes, Tumor Cells, Cultured (PMID 19006566)
- the compound promotes the reaction [fludarabine results in increased apoptotic process], in B-Lymphocytes, Tumor Cells, Cultured (PMID 19006566)
- the compound promotes the reaction [[Pemetrexed co-treated with Cisplatin] results in increased apoptotic process], in Epithelium, Cell Line, Tumor (PMID 19351772)
- the compound results in increased apoptotic process, in Skin, Cell Line, Tumor (PMID 17653085)
- the compound results in increased apoptotic process, in Embryonic Structures, Cell Line (PMID 11281642)
- the compound results in increased apoptotic process, in Brain, Cell Line, Tumor (PMID 21737646)
- the compound results in increased apoptotic process, in B-Lymphocytes, Tumor Cells, Cultured (PMID 19006566)
- the compound results in increased apoptotic process, in Leukocytes, Cell Line, Tumor (PMID 21067264)
- the compound results in increased apoptotic process, in Epithelium, Cell Line, Tumor (PMID 19351772)
- the compound results in increased apoptotic process, in Blood, Cell Line, Tumor (PMID 25130820)
- the compound results in increased apoptotic process, in MCF-7 Cells (PMID 29225137)
- the compound results in decreased ATP biosynthetic process, in Dermis, Stem Cells, Hepatocytes, Cells, Cultured (PMID 25716160)
- the compound affects ATP metabolic process, in Hep G2 Cells (PMID 32949729)
- the compound affects ATP metabolic process, in Induced Pluripotent Stem Cells (PMID 32949729)
- the compound affects ATP metabolic process, in Neural Stem Cells (PMID 32949729)
- [the compound affects ATP metabolic process] which results in decreased abundance of Adenosine Triphosphate, in Hep G2 Cells (PMID 32949729)
- [the compound affects ATP metabolic process] which results in decreased abundance of Adenosine Triphosphate, in Induced Pluripotent Stem Cells (PMID 32949729)
- [the compound affects ATP metabolic process] which results in decreased abundance of Adenosine Triphosphate, in Neural Stem Cells (PMID 32949729)
- the compound results in decreased benzoate transport, in Caco-2 Cells (PMID 8140053)
- [the compound results in decreased benzoate transport] which results in decreased transepithelial transport, in Caco-2 Cells (PMID 8140053)
- the compound affects calcium ion homeostasis, in Hepatocytes, Cells, Cultured (PMID 30426164)
- the compound inhibits the reaction [Colforsin results in increased cell-cell fusion], in Placenta, Chorion, Cell Line, Tumor (PMID 37385477)
- the compound inhibits the reaction [Cyclophosphamide results in decreased cell chemotaxis], in Eye, Cell Line, Tumor (PMID 34658283)
- Celecoxib promotes the reaction [the compound results in decreased cell cycle], in Brain, Cell Line, Tumor (PMID 21737646)
- the compound affects cell cycle, in Skin, Cell Line, Tumor (PMID 17653085)
- the compound promotes the reaction [Celecoxib results in decreased cell cycle], in Brain, Cell Line, Tumor (PMID 21737646)
- the compound promotes the reaction [[Pemetrexed co-treated with Cisplatin] results in decreased cell cycle], in Epithelium, Cell Line, Tumor (PMID 19351772)
- the compound results in decreased cell cycle, in Brain, Cell Line, Tumor (PMID 21737646)
- (+)-JQ1 compound promotes the reaction [the compound results in increased cell death], in MCF-7 Cells (PMID 26378038)
- (+)-JQ1 compound promotes the reaction [the compound results in increased cell death], in Breast, Cell Line, Tumor (PMID 26378038)
- the compound promotes the reaction [(+)-JQ1 compound results in increased cell death], in MCF-7 Cells (PMID 26378038)
- the compound promotes the reaction [(+)-JQ1 compound results in increased cell death], in Breast, Cell Line, Tumor (PMID 26378038)
- the compound results in increased cell death, in MCF-7 Cells (PMID 26378038)
- the compound results in increased cell death, in Breast, Cell Line, Tumor (PMID 26378038)
- the compound affects cell differentiation, in Embryo, Mammalian, Stem Cells (PMID 31711903)
- the compound affects cell growth, in Hepatocytes, Cells, Cultured (PMID 30426164)
- the compound results in decreased cell growth, in MCF-7 Cells (PMID 29225137)
- the compound results in decreased cell growth, in Monocytes, Cell Line (PMID 25091725)
- the compound results in decreased cell growth, in Kidney, Cell Line, Tumor (PMID 29845424)
- the compound inhibits the reaction [Cyclophosphamide results in decreased cell migration], in Eye, Cell Line, Tumor (PMID 34658283)
- Acetylcysteine affects the reaction [[the compound co-treated with Cisplatin co-treated with Pemetrexed] results in decreased cell population proliferation] (PMID 19351772)
- Arsenic Trioxide promotes the reaction [the compound results in decreased cell population proliferation], in Blood, Cell Line, Tumor (PMID 25130820)
- Celecoxib promotes the reaction [the compound results in decreased cell population proliferation], in Brain, Cell Line, Tumor (PMID 21737646)
- the compound analog results in decreased cell population proliferation, in Human Umbilical Vein Endothelial Cells (PMID 17351657)
- [the compound co-treated with Cisplatin co-treated with Pemetrexed] results in decreased cell population proliferation (PMID 19351772)
- the compound promotes the reaction [Arsenic Trioxide results in decreased cell population proliferation], in Blood, Cell Line, Tumor (PMID 25130820)

Compound: Valproic Acid (MeSH D014635)
